Automatic matches of the figure's words to Homo sapiens gene names (unchecked): DNMT3A, DNMT3B, DNMT1

Caption: Passive DNA demethylation pathway. Passive DNA demethylation is caused by a reduction in activity or absence of Dnmts. Dnmt3a and 3b are responsible for de novo DNA methylation of parent DNA. When methylated DNA is replicated, the daughter strands of DNA are unmethylated. This hemimethylated DNA is recognized by the maintenance DNA methyltransferase1 (Dnmt1) and restores parental DNA methylation patterns through successive rounds of cell division. If Dnmt1 is inhibited or absent when the cell divides, the newly synthesized strand of DNA will not be methylated, and successive rounds of cell division will result in passive demethylation. In this figure, unmethylated CpGs are shown by empty circles, and methylated CpGs are indicated by red circles.
Paper: Age-Related Cataracts: Role of unfolded protein response, Ca2+ mobilization, epigenetic DNA modifications, and loss of Nrf2/Keap1 dependent cytoprotection. Palsamy Periyasamy, et al. Prog Retin Eye Res. ;60:1-19. PMC5600869, F3
Pathway figure: Passive DNA demethylation pathway
